Possible Homo sapiens genes, matched automatically to the figure's text: PTEN, TSC1, TSC2, RHEB, MDM2, CTNNB1, BAD, MTOR

Caption: Signalling through the phosphatidylinositol 3-kinase (PI3K) affects cell growth, apoptosis and cell cycle regulation. The PI3K/Akt related pathways have a key role in initiating intracellular signalling cascades subsequent to the activation of membrane tyrosine kinases. The PI3K phosphorylates phosphatidylinositol-biphosphates (PIP2), generating phosphatidylinositol-triphosphates (PIP3). PIP3 act as docking sites for Akt and PDK at the plasma membrane. Upon phosphorylation by PDK, AKT becomes activated and phosphorylates in turn several downstream proteins, regulating cell growth, survival, apoptosis and cell cycle. PTEN, phosphatase and tensin homolog deleted on chromosome 10; PDK, phosphoinositide-dependent kinases; GSK3, glycogen synthase kinase-3; MDM2, murine double minute; FKHR, forkhead; NF-κB, nuclear factor κB; Rheb, Ras homologue enriched in the brain; TSC1, TSC2, tuberous sclerosis complex 1 and 2; mTOR, mammalian target of rapamycin; 4EBP1, eukaryotic translation initiation factor 4E binding protein; S6K, S6 kinase.
Paper: The Phosphoinositide 3-Kinase Pathway in Human Cancer: Genetic Alterations and Therapeutic Implications. Alexandre Arcaro, et al. Curr Genomics. 2007 Aug;8(5):271-306. PMC2652403, F1
Pathway figure: Signalling through the phosphatidylinositol 3-kinase (PI3K) affects cell growth, apoptosis and cell cycle regulation
